rubber degradation I

Organisms with evidence: Xanthomonas sp. 35Y
Source: MetaCyc

Identifier: PWY-7924
Pathway class: Rubber Degradation
Expected taxonomic range: Bacteria

Steps:
1. cis-1,4-polyisoprene + oxygen => (4Z,8Z)-4,8-dimethyl-12-oxotrideca-4,8-dienal (EC 1.13.11.85; RXN-19029)
   enzyme: exo-cleaving cis-1,4-polyisoprene dioxygenase [Xanthomonas sp. 35Y], encoded by roxA (Q7X0P3)

Genes (1): roxA
